Il17rc (MGI:MGI:2159336)
GO-CAM causal activity model. Organism: Mus musculus.

Annotated activities:
- Il17rc has interleukin-17 receptor activity [sequence orthology: GO_REF:0000008]
- Il17rc acts causally upstream of or within positive regulation of cytokine production involved in inflammatory response [genetic interaction: PMID 16785495]
- Il17rc has protein binding; input Il17f [physical interaction: PMID 17911633]
Other statements:
- Il17rc (located in plasma membrane) [direct assay: PMID 17911633]